ZNF232 (Homo sapiens): relations recorded in Comparative Toxicogenomics Database
Gene-to-gene relations here were derived automatically, often by joining two papers through a shared chemical. They need not mean that one gene acts on the other.

ZNF232 has its expression controlled by INS [PMID 28628672].
ZNF232 is affected by (S)-colchicine [PMID 24211769]; 3-isobutyl-1-methyl-7H-xanthine [PMID 28628672]; 4,4'-sulfonyldiphenol [PMID 28628672]; N(alpha)-methyl-L-tryptophan [PMID 31054353]; adenine [PMID 24211769]; arsenite(3-) [PMID 23974009]; atrazine [PMID 22378314]; avobenzone [PMID 31016361]; benzo[a]pyrene [PMID 27901495]; cadmium dichloride [PMID 21457566]; cisplatin [PMID 24211769]; copper(II) sulfate [PMID 19549813]; dexamethasone [PMID 28628672]; etoposide [PMID 24211769]; formaldehyde [PMID 20655997]; hydroxyurea [PMID 24211769]; indometacin [PMID 28628672]; methyl methanesulfonate [PMID 23649840, 24211769]; mitomycin C [PMID 24211769]; paracetamol [PMID 26690555]; sunitinib [PMID 31533062]; temozolomide [PMID 31758290]; valproic acid [PMID 25979313, 29154799].